4-Guanidinobutanal (cpd01723) in ModelSEED biochemistry

formula C5H12N3O, charge 1, mass 130.0; SMILES NC(=[NH2+])NCCCC=O; InChIKey VCOFTLCIPLEZKE-UHFFFAOYSA-O

Synonyms: 4-guanidiniumylbutanal cation; 4-guanidiniumylbutanal(1+); 4-guanidinobutyraldehyde; amino[(4-oxobutyl)amino]methaniminium; gamma-4-guanidinobutyraldehyde

KEGG C02647; MetaCyc CPD-825; ChEBI 57854; BiGG gdbtal

Formed in:
- H+ + 2-Oxo-5-guanidinopentanoate => CO2 + 4-Guanidinobutanal (rxn02274, EC 4.1.1.-, 4.1.1.75)
- H2O + O2 + Agmatine => NH3 + H2O2 + 4-Guanidinobutanal (rxn56670)
Consumed in:
- H2O + NAD + 4-Guanidinobutanal => NADH + 2 H+ + 4-Guanidinobutanoate (rxn02273, EC 1.2.1.54)
- CO2 + 4-Guanidinobutanal <=> H+ + 2-Oxoarginine (rxn02817)
- H2O + 4-Guanidinobutanal + Acceptor <=> H+ + 4-Guanidinobutanoate + Donor-H2 (rxn47250)